Cacna1f (MGI:MGI:1859639)
Organism: Mus musculus
Type: Gene Ontology causal activity model

Annotated activities:
- Cacna1f acts causally upstream of or within dendrite morphogenesis (occurs in retina horizontal cell; occurs in retina) [PMID 16155113]
- Cacna1f acts causally upstream of or within axonogenesis (occurs in retina; occurs in ON-bipolar cell) [PMID 16155113]
- Cacna1f acts causally upstream of or within dendrite morphogenesis (occurs in retina; occurs in ON-bipolar cell) [PMID 16155113]
- Cacna1f acts causally upstream of or within retina development in camera-type eye (results in development of retina) [PMID 21052544]
- Cacna1f acts causally upstream of or within axonogenesis (occurs in retina horizontal cell; occurs in retina) [PMID 16155113]
- Cacna1f acts causally upstream of or within visual perception [PMID 16155113]
- Cacna1f acts causally upstream of or within intracellular calcium ion homeostasis (occurs in retina outer plexiform layer) [PMID 16155113]
- Cacna1f has voltage-gated calcium channel activity; occurs in retina [PMID 16155113]
Other statements:
- Cacna1f (located in membrane) [GO_REF:0000008]
- Cacna1f (located in neuronal cell body) [GO_REF:0000008]